Interaction of preimplantation factor with the global bovine endometrial transcriptome
Interaction of preimplantation factor with the global bovine endometrial transcriptome. Ruth E. Wonfor, et al. PLoS One. 2020;15(12):e0242874. PMC7721156, F2

Red boxes are proteins encoded for by DEGs, with reduced expression following sPIF treatment, as identified by STRING analysis, based on P adjusted values (Padj = 3.8 x 10−7).

Possible Homo sapiens genes, matched automatically to the figure's text: TNF, FADD, CASP3, TES, MAFK, NRAP, MLKL
